Organism: Lotus japonicus (Lotus corniculatus var. japonicus)

Member: Class V chitinase CHIT5, gene CHIT5, UniProt A0A1B1J8Z2, EC 3.2.1.14
  Random endo-hydrolysis of N-acetyl-beta-D-glucosaminide (1->4)-beta-linkages in chitin and chitodextrins. PMID:27383628
  Evidence for the pathway: curator inference

Pathway: chitin degradation (glycan degradation) in Lotus japonicus (Lotus corniculatus var. japonicus).
